Pathway figure: BR Biosynthesis Pathway and BR Contents of Tomato Mutants.BR biosynthesis pathway adapted from , indicating the relative concentrations (ng/kg fresh weight [fw]) of BRs from wild-type (wt), cu-3, and abs1 plants
Paper: Cloning the Tomato Curl3 Gene Highlights the Putative Dual Role of the Leucine-Rich Repeat Receptor Kinase tBRI1/SR160 in Plant Steroid Hormone and Peptide Hormone Signaling. Teresa Montoya, et al. Plant Cell. 2002 Dec;14(12):3163-3176. PMC151209, F2

Caption: BR Biosynthesis Pathway and BR Contents of Tomato Mutants.BR biosynthesis pathway adapted from , indicating the relative concentrations (ng/kg fresh weight [fw]) of BRs from wild-type (wt), cu-3, and abs1 plants. nd, not detected; -, not analyzed.
